Relations of Homo sapiens PSAT1P3 in Comparative Toxicogenomics Database, through Pathway Commons

PSAT1P3 is affected by N-methyl-4-phenylpyridinium [PMID 24810058]; boron molecular entity [PMID 30684454]; butan-1-ol [PMID 29432896]; cadmium dichloride [PMID 26472689]; tunicamycin [PMID 29453283]; zoledronic acid [PMID 24714768].